Left side:
- hexadecanedioyl-CoA [hexadecanedioyl-CoA(5−)]: CHEBI:77085; formula C37H59N7O19P3S, charge -5; SMILES CC(C)(COP(=O)([O-])OP(=O)([O-])OC[C@H]1O[C@@H](n2cnc3c(N)ncnc32)[C@H](O)[C@@H]1OP(=O)([O-])[O-])[C@@H](O)C(=O)NCCC(=O)NCCSC(=O)CCCCCCCCCCCCCCC(=O)[O-]
- O2 [dioxygen]: CHEBI:15379; formula O2, charge 0; SMILES O=O
Right side:
- (2E)-hexadecenedioyl-CoA [(2E)-hexadecenedioyl-CoA(5−)]: CHEBI:77075; formula C37H57N7O19P3S, charge -5; SMILES CC(C)(COP(=O)([O-])OP(=O)([O-])OC[C@H]1O[C@@H](n2cnc3c(N)ncnc32)[C@H](O)[C@@H]1OP(=O)([O-])[O-])[C@@H](O)C(=O)NCCC(=O)NCCSC(=O)/C=C/CCCCCCCCCCCCC(=O)[O-]
- H2O2 [hydrogen peroxide]: CHEBI:16240; formula H2O2, charge 0; SMILES OO
Reaction SMILES (left to right): CC(C)(COP(=O)([O-])OP(=O)([O-])OC[C@H]1O[C@@H](N2C=NC3=C2N=CN=C3N)[C@H](O)[C@@H]1OP(=O)([O-])[O-])[C@@H](O)C(=O)NCCC(=O)NCCSC(=O)CCCCCCCCCCCCCCC(=O)[O-].O=O>>CC(C)(COP(=O)([O-])OP(=O)([O-])OC[C@H]1O[C@@H](N2C=NC3=C2N=CN=C3N)[C@H](O)[C@@H]1OP(=O)([O-])[O-])[C@@H](O)C(=O)NCCC(=O)NCCSC(=O)/C=C/CCCCCCCCCCCCC(=O)[O-].[H]OO[H]
Status: approved, chemically balanced.

Enzymes curated in Swiss-Prot (11 proteins, 7 organisms):
- Homo sapiens (Human): ACOX3, Peroxisomal acyl-coenzyme A oxidase 3 (O15254; physiological direction left-to-right; by similarity); ACOX1, Peroxisomal acyl-coenzyme A oxidase 1 (Q15067; physiological direction left-to-right; experimental; PMID:17603022)
- Bos taurus (Bovine): ACOX1, Peroxisomal acyl-coenzyme A oxidase 1 (Q3SZP5; physiological direction left-to-right; by similarity)
- Cavia porcellus (Guinea pig): ACOX1, Peroxisomal acyl-coenzyme A oxidase 1 (Q9Z1N0; physiological direction left-to-right; by similarity)
- Mus musculus (Mouse): Acox3, Peroxisomal acyl-coenzyme A oxidase 3 (Q9EPL9; physiological direction left-to-right; by similarity); Acox1, Peroxisomal acyl-coenzyme A oxidase 1 (Q9R0H0; physiological direction left-to-right; by similarity)
- Phascolarctos cinereus (Koala): ACOX1, Peroxisomal acyl-coenzyme A oxidase 1 (Q8HYL8; physiological direction left-to-right; by similarity)
- Pongo abelii (Sumatran orangutan) (Pongo pygmaeus abelii): ACOX3, Peroxisomal acyl-coenzyme A oxidase 3 (Q5RAU0; physiological direction left-to-right; by similarity); ACOX1, Peroxisomal acyl-coenzyme A oxidase 1 (Q5RC19; physiological direction left-to-right; by similarity)
- Rattus norvegicus (Rat): Acox1, Peroxisomal acyl-coenzyme A oxidase 1 (P07872; physiological direction left-to-right; curator inference; PMID:1400324); Acox3, Peroxisomal acyl-coenzyme A oxidase 3 (Q63448; physiological direction left-to-right; curator inference; PMID:1400324)

Literature: PMID:1400324, PMID:2705528

These participants make up RHEA:40275: hexadecanedioyl-CoA + O2 = (2E)-hexadecenedioyl-CoA + H2O2
Gene Ontology function: GO:0003997 acyl-CoA oxidase activity
Specific form of: a 2,3-saturated acyl-CoA + O2 = a (2E)-enoyl-CoA + H2O2 (RHEA:38959)
